L-tryptophan biosynthesis in Staphylococcus aureus (strain JH9)

Class: Amino-acid biosynthesis

Sub-pathway: L-tryptophan from chorismate
Step 2 of 5: Anthranilate phosphoribosyltransferase, gene trpD (SaurJH9_1430), UniProt A5ISQ1, EC 2.4.2.18
  N-(5-phospho-beta-D-ribosyl)anthranilate + diphosphate = 5-phospho-alpha-D-ribose 1-diphosphate + anthranilate [RHEA:11768]
  Cofactors: Mg(2+)
  Function: Catalyzes the transfer of the phosphoribosyl group of 5-phosphorylribose-1-pyrophosphate (PRPP) to anthranilate to yield N-(5'-phosphoribosyl)-anthranilate (PRA).
  Evidence for the pathway: by sequence model
Step 4 of 5: Indole-3-glycerol phosphate synthase, gene trpC (SaurJH9_1431), UniProt A5ISQ2, EC 4.1.1.48
  1-(2-carboxyphenylamino)-1-deoxy-D-ribulose 5-phosphate + H(+) = (1S,2R)-1-C-(indol-3-yl)glycerol 3-phosphate + CO2 + H2O [RHEA:23476]
  Evidence for the pathway: by sequence model
Step 5 of 5: Tryptophan synthase alpha chain, gene trpA (SaurJH9_1434), UniProt A5ISQ5, EC 4.2.1.20
  (1S,2R)-1-C-(indol-3-yl)glycerol 3-phosphate + L-serine = D-glyceraldehyde 3-phosphate + L-tryptophan + H2O [RHEA:10532]
  Evidence for the pathway: by sequence model
Step 5 of 5: Tryptophan synthase beta chain, gene trpB (SaurJH9_1433), UniProt A5ISQ4, EC 4.2.1.20
  (1S,2R)-1-C-(indol-3-yl)glycerol 3-phosphate + L-serine = D-glyceraldehyde 3-phosphate + L-tryptophan + H2O [RHEA:10532]
  Cofactors: pyridoxal 5'-phosphate
  Function: The beta subunit is responsible for the synthesis of L-tryptophan from indole and L-serine.
  Evidence for the pathway: by sequence model
